Curated chemical-gene interactions, Comparative Toxicogenomics Database
Organism: Mus musculus

The compound results in decreased activity of protein:
- Kcnh2 (PMID 16723379)

Interactions in context:
- [the compound binds to and results in decreased activity of HRH1 protein] which affects the susceptibility to Aminophylline (PMID 16129921)

Compound: Astemizole (MeSH D016589)
